Signalling family: SEMA3 signalling
Organism: Mus musculus
Source: CellChatDB v2

Ligand -> receptor pairs (+ joins subunits):
- Sema3a -> Nrp1+Plxna1 (secreted signaling; PMID 27533782)
- Sema3a -> Nrp1+Plxna2 (secreted signaling; PMID 27533782)
- Sema3a -> Nrp1+Plxna3 (secreted signaling; PMID 27533782)
- Sema3a -> Nrp1+Plxna4 (secreted signaling; PMID 27533782)
- Sema3b -> Nrp1+Plxna1 (secreted signaling; PMID 27533782)
- Sema3b -> Nrp1+Plxna2 (secreted signaling; PMID 27533782)
- Sema3b -> Nrp1+Plxna3 (secreted signaling; PMID 27533782)
- Sema3b -> Nrp1+Plxna4 (secreted signaling; PMID 27533782)
- Sema3c -> Nrp1+Plxna1 (secreted signaling; PMID 27533782)
- Sema3c -> Nrp1+Plxna2 (secreted signaling; PMID 27533782)
- Sema3c -> Nrp1+Plxna3 (secreted signaling; PMID 27533782)
- Sema3c -> Nrp1+Plxna4 (secreted signaling; PMID 27533782)
- Sema3d -> Nrp1+Plxna1 (secreted signaling; PMID 27533782)
- Sema3d -> Nrp1+Plxna2 (secreted signaling; PMID 27533782)
- Sema3d -> Nrp1+Plxna3 (secreted signaling; PMID 27533782)
- Sema3d -> Nrp1+Plxna4 (secreted signaling; PMID 27533782)
- Sema3b -> Nrp2+Plxna1 (secreted signaling; PMID 27533782)
- Sema3b -> Nrp2+Plxna2 (secreted signaling; PMID 27533782)
- Sema3b -> Nrp2+Plxna3 (secreted signaling; PMID 27533782)
- Sema3b -> Nrp2+Plxna4 (secreted signaling; PMID 27533782)
- Sema3c -> Nrp2+Plxna1 (secreted signaling; PMID 27533782)
- Sema3c -> Nrp2+Plxna2 (secreted signaling; PMID 27533782)
- Sema3c -> Nrp2+Plxna3 (secreted signaling; PMID 27533782)
- Sema3c -> Nrp2+Plxna4 (secreted signaling; PMID 27533782)
- Sema3d -> Nrp2+Plxna1 (secreted signaling; PMID 27533782)
- Sema3d -> Nrp2+Plxna2 (secreted signaling; PMID 27533782)
- Sema3d -> Nrp2+Plxna3 (secreted signaling; PMID 27533782)
- Sema3d -> Nrp2+Plxna4 (secreted signaling; PMID 27533782)
- Sema3f -> Nrp2+Plxna1 (secreted signaling; PMID 27533782)
- Sema3f -> Nrp2+Plxna2 (secreted signaling; PMID 27533782)
- Sema3f -> Nrp2+Plxna3 (secreted signaling; PMID 27533782)
- Sema3f -> Nrp2+Plxna4 (secreted signaling; PMID 27533782)
- Sema3g -> Nrp2+Plxna1 (secreted signaling; PMID 27533782)
- Sema3g -> Nrp2+Plxna2 (secreted signaling; PMID 27533782)
- Sema3g -> Nrp2+Plxna3 (secreted signaling; PMID 27533782)
- Sema3g -> Nrp2+Plxna4 (secreted signaling; PMID 27533782)
- Sema3c -> Nrp1+Nrp2+Plxnd1 (secreted signaling; PMID 27533782)
- Sema3c -> Plxnd1 (secreted signaling; PMID 27533782)
- Sema3e -> Plxnd1 (secreted signaling; PMID 22325954)

Ligand-side genes: Sema3a (Semaphorin-3A); Sema3b (Semaphorin-3B); Sema3c (Semaphorin-3C); Sema3d (Semaphorin-3D); Sema3e (Semaphorin-3E); Sema3f (Semaphorin-3F); Sema3g (Semaphorin-3G)
Receptor genes: Nrp1 (Neuropilin-1); Nrp2 (Neuropilin-2); Plxna1 (Plexin-A1); Plxna2 (Plexin-A2); Plxna3 (Plexin-A3); Plxna4 (Plexin-A4); Plxnd1 (Plexin-D1)